ModelSEED biochemistry: compounds

Landomycin A (cpd20083): formula C55H74O22, charge 0, mass 1086.0; SMILES Cc1cc(O)c2c(c1)C[C@@H](O)C1=C2C(=O)c2c(O)ccc(O[C@H]3C[C@@H](O)[C@H](O[C@H]4C[C@@H](O[C@H]5CC[C@H](O[C@H]6C[C@@H](O)[C@H](O[C@H]7C[C@@H](O[C@H]8CC[C@H](O)[C@H](C)O8)[C@H](O)[C@@H](C)O7)[C@@H](C)O6)[C@H](C)O5)[C@H](O)[C@@H](C)O4)[C@@H](C)O3)c2C1=O; InChIKey YMSZNAXJMXNNPT-OPAYXXSESA-N; KEGG C18822; MetaCyc CPD-12946; reaction: Landomycin B => Landomycin A (rxn16203)
Dikegulac (cpd20086): formula C12H17O7, charge -1, mass 274.0; SMILES CC1(C)OC[C@@H]2O[C@@]3(C(=O)[O-])OC(C)(C)O[C@H]3[C@@H]2O1; InChIKey FWCBATIDXGJRMF-FLNNQWSLSA-M; synonyms Diprogulic acid; KEGG C18825
Dithiopyr (cpd20087): formula C15H16F5NO2S2, charge 0, mass 401.0; SMILES CSC(=O)c1c(C(F)F)nc(C(F)(F)F)c(C(=O)SC)c1CC(C)C; InChIKey YUBJPYNSGLJZPQ-UHFFFAOYSA-N; KEGG C18826
Ethalfluralin (cpd20088): formula C13H14F3N3O4, charge 0, mass 333.0; SMILES C=C(C)CN(CC)c1c([N+](=O)[O-])cc(C(F)(F)F)cc1[N+](=O)[O-]; InChIKey PTFJIKYUEPWBMS-UHFFFAOYSA-N; KEGG C18827
Ethirimol (cpd20089): formula C11H19N3O, charge 0, mass 209.0; SMILES CCCCc1c(C)nc(NCC)[nH]c1=O; InChIKey BBXXLROWFHWFQY-UHFFFAOYSA-N; KEGG C18828
Ethofumesate (cpd20090): formula C13H18O5S, charge 0, mass 286.0; SMILES CCOC1Oc2ccc(OS(C)(=O)=O)cc2C1(C)C; InChIKey IRCMYGHHKLLGHV-UHFFFAOYSA-N; KEGG C18829
Ethyl 3-(N-butylacetamido)propionate (cpd20091): formula C11H21NO3, charge 0, mass 215.0; SMILES CCCCN(CCC(=O)OCC)C(C)=O; InChIKey VZRKEAFHFMSHCD-UHFFFAOYSA-N; synonyms Ethyl butylacetylaminopropionate; KEGG C18830
Fenchlorazole-ethyl (cpd20092): formula C12H8Cl5N3O2, charge 0, mass 401.0; SMILES CCOC(=O)c1nc(C(Cl)(Cl)Cl)n(-c2ccc(Cl)cc2Cl)n1; InChIKey GMBRUAIJEFRHFQ-UHFFFAOYSA-N; KEGG C18831
Fenclorim (cpd20093): formula C10H6Cl2N2, charge 0, mass 224.0; SMILES Clc1cc(Cl)nc(-c2ccccc2)n1; InChIKey NRFQZTCQAYEXEE-UHFFFAOYSA-N; KEGG C18832; MetaCyc CPD-21168; reaction: GSH + Fenclorim <=> H+ + Cl- + 4-(glutathion-S-yl)-fenclorim (rxn45836)
Fenfuram (cpd20094): formula C12H11NO2, charge 0, mass 201.0; SMILES Cc1occc1C(=O)Nc1ccccc1; InChIKey JFSPBVWPKOEZCB-UHFFFAOYSA-N; KEGG C18833
Propylmalonyl-CoA (cpd20095): formula C27H39N7O19P3S, charge -5, mass 895.0; SMILES CCCC(C(=O)[O-])C(=O)SCCNC(=O)CCNC(=O)[C@H](O)C(C)(C)COP(=O)([O-])OP(=O)([O-])OC[C@H]1O[C@@H](n2cnc3c(N)ncnc32)[C@H](O)[C@@H]1OP(=O)([O-])[O-]; InChIKey KIJUWBPJFSIWKM-XGXNYEOVSA-I; KEGG C18834
(R)-DNPA (cpd20096): formula C16H13O5, charge -1, mass 286.0; SMILES CC1=c2c(O)c3c(O)cccc3cc2=C[C@H](CC(=O)[O-])O1; InChIKey MGCYQSVRAXCRLF-LLVKDONJSA-M; KEGG C18835; reaction: (R)-Hemiketal <=> H2O + (R)-DNPA (rxn16160)
Prechromomycin B (cpd20100): formula C53H71O24, charge -1, mass 1092.0; SMILES CO[C@@H]1C([O-])=C(C(C)=O)C(=O)[C@@]2(O[C@H]3C[C@@H](O[C@H]4C[C@@H](O[C@H]5C[C@](C)(O)[C@@H](O)[C@H](C)O5)[C@H](O)[C@@H](C)O4)[C@H](O)[C@@H](C)O3)C(=O)c3c(cc4cc(O[C@H]5C[C@@H](O[C@@H]6C[C@@H](O)[C@@H](O)[C@@H](C)O6)[C@@H](O)[C@@H](C)O5)c(C)c(O)c4c3O)C[C@@H]12; InChIKey HCTADUCAPFYREF-SZDMLHSYSA-M; KEGG C18839
R1128A (cpd20101): formula C17H13O5, charge -1, mass 298.0; SMILES CCCc1cc([O-])cc2c1C(=O)c1c(O)cc(O)cc1C2=O; InChIKey JLGHVXJQLZFPRR-UHFFFAOYSA-M; KEGG C18840
R1128B (cpd20102): formula C18H15O5, charge -1, mass 312.0; SMILES CCCCc1cc([O-])cc2c1C(=O)c1c(O)cc(O)cc1C2=O; InChIKey PPZYTBDLRLLDOP-UHFFFAOYSA-M; KEGG C18841
R1128C (cpd20103): formula C19H17O5, charge -1, mass 326.0; SMILES CC(C)CCc1cc([O-])cc2c1C(=O)c1c(O)cc(O)cc1C2=O; InChIKey HQIGXKMUTUJEER-UHFFFAOYSA-M; KEGG C18842
R1128D (cpd20104): formula C19H17O5, charge -1, mass 326.0; SMILES CCCCCc1cc([O-])cc2c1C(=O)c1c(O)cc(O)cc1C2=O; InChIKey BAAGPGLSSCBBBB-UHFFFAOYSA-M; KEGG C18843
Spiramycin III (cpd20105): formula C46H80N2O15, charge 2, mass 898.0; SMILES CCC(=O)O[C@@H]1CC(=O)O[C@H](C)C/C=C/C=C/[C@H](O[C@H]2CC[C@H]([NH+](C)C)[C@@H](C)O2)[C@H](C)C[C@H](CC=O)[C@H](O[C@@H]2O[C@H](C)[C@@H](O[C@H]3C[C@@](C)(O)[C@@H](O)[C@H](C)O3)[C@H]([NH+](C)C)[C@H]2O)[C@H]1OC; InChIKey HSZLKTCKAYXVBX-LYIMTGTFSA-P; KEGG C18844
Mycinamicin I (cpd20106): formula C37H62NO12, charge 1, mass 711.0; SMILES CC[C@H]1OC(=O)/C=C/[C@H](C)[C@@H](O[C@@H]2O[C@H](C)C[C@H]([NH+](C)C)[C@H]2O)[C@@H](C)C[C@@H](C)C(=O)/C=C/[C@H]2O[C@@H]2[C@@H]1CO[C@@H]1O[C@H](C)[C@@H](O)[C@@H](OC)[C@H]1OC; InChIKey QABCJBNUVVMWAL-QBPANRIESA-O; KEGG C18845
Chalcolactone (cpd20109): formula C20H30O5, charge 0, mass 350.0; SMILES C[C@@H]1C[C@H](C)[C@H](O)[C@@H](C)C(=O)CC(=O)O[C@H](C)[C@@H](C)/C=C/C=C/C1=O; InChIKey LCZVAZIKJSPLAY-GLVZILGKSA-N; KEGG C18848
Flumetralin (cpd20110): formula C16H12ClF4N3O4, charge 0, mass 421.0; SMILES CCN(Cc1c(F)cccc1Cl)c1c([N+](=O)[O-])cc(C(F)(F)F)cc1[N+](=O)[O-]; InChIKey PWNAWOCHVWERAR-UHFFFAOYSA-N; KEGG C18849
Florasulam (cpd20111): formula C12H8F3N5O3S, charge 0, mass 359.0; SMILES COc1ncc(F)c2nc(S(=O)(=O)Nc3c(F)cccc3F)nn12; InChIKey QZXATCCPQKOEIH-UHFFFAOYSA-N; KEGG C18850
Flucarbazone-sodium (cpd20112): formula C12H10F3N4NaO6S, charge 0; SMILES COc1nn(C([O-])=NS(=O)(=O)c2ccccc2OC(F)(F)F)c(=O)n1C.[Na+]; InChIKey UOUXAYAIONPXDH-UHFFFAOYSA-M; KEGG C18851
Flumetsulam (cpd20113): formula C12H9F2N5O2S, charge 0, mass 325.0; SMILES Cc1ccn2nc(S(=O)(=O)Nc3c(F)cccc3F)nc2n1; InChIKey RXCPQSJAVKGONC-UHFFFAOYSA-N; KEGG C18852; MetaCyc CPD-24396
Flupropanate (cpd20115): formula C3HF4O2, charge -1, mass 146.0; SMILES O=C([O-])C(F)(F)C(F)F; InChIKey PXRROZVNOOEPPZ-UHFFFAOYSA-M; KEGG C18854
Flupyrsulfuron-methyl sodium (cpd20116): formula C15H14F3N5NaO7S, charge -1; SMILES COC(=O)c1ccc(C(F)(F)F)nc1S(=O)(=O)[N-]C(=O)Nc1nc(OC)cc(OC)n1.[NaH]; InChIKey NCHPMVGTNJBUGS-UHFFFAOYSA-M; KEGG C18855
Flurecol (cpd20117): formula C14H9O3, charge -1, mass 226.0; SMILES O=C([O-])C1(O)c2ccccc2-c2ccccc21; InChIKey GXAMYUGOODKVRM-UHFFFAOYSA-M; KEGG C18856
Fluridone (cpd20118): formula C19H14F3NO, charge 0, mass 329.0; SMILES Cn1cc(-c2ccccc2)c(=O)c(-c2cccc(C(F)(F)F)c2)c1; InChIKey YWBVHLJPRPCRSD-UHFFFAOYSA-N; synonyms 1-methyl-3-phenyl-5-(3-(trifluoromethyl)phenyl)-4(1H)-pyridinone; fluridon; KEGG C18857; MetaCyc CPD-21290
Fluroxypyr (cpd20119): formula C7H4Cl2FN2O3, charge -1, mass 254.0; SMILES Nc1c(Cl)c(F)nc(OCC(=O)[O-])c1Cl; InChIKey MEFQWPUMEMWTJP-UHFFFAOYSA-M; KEGG C18858
Fluthiacet (cpd20120): formula C14H12ClFN3O3S2, charge -1, mass 389.0; SMILES O=C([O-])CSc1cc(/N=c2\sc(=O)n3n2CCCC3)c(F)cc1Cl; InChIKey XWROTTLWMHCFEC-LGMDPLHJSA-M; KEGG C18859
Folpet (cpd20121): formula C9H4Cl3NO2S, charge 0, mass 295.0; SMILES O=C1c2ccccc2C(=O)N1SC(Cl)(Cl)Cl; InChIKey HKIOYBQGHSTUDB-UHFFFAOYSA-N; KEGG C18860
Hexaflumuron (cpd20122): formula C16H8Cl2F6N2O3, charge 0, mass 460.0; SMILES O=C(NC(=O)c1c(F)cccc1F)Nc1cc(Cl)c(OC(F)(F)C(F)F)c(Cl)c1; InChIKey RGNPBRKPHBKNKX-UHFFFAOYSA-N; KEGG C18861
Hydroprene (cpd20123): formula C17H30O2, charge 0, mass 266.0; SMILES CCOC(=O)/C=C(C)/C=C/CC(C)CCCC(C)C; InChIKey FYQGBXGJFWXIPP-UEVLXMDPSA-N; KEGG C18862
2-(Octylthio)ethanol (cpd20124): formula C10H22OS, charge 0, mass 190.0; SMILES CCCCCCCCSCCO; InChIKey KXPXKNBDCUOENF-UHFFFAOYSA-N; synonyms 2-Hydroxyethyl octyl sulphide; KEGG C18863
Imazapyr (cpd20125): formula C13H14N3O3, charge -1, mass 261.0; SMILES CC(C)C1(C)N=C(c2ncccc2C(=O)[O-])NC1=O; InChIKey CLQMBPJKHLGMQK-UHFFFAOYSA-M; KEGG C18864
Imazethapyr (cpd20126): formula C15H18N3O3, charge -1, mass 289.0; SMILES CCc1cnc(C2=NC(=O)C(C)(C(C)C)N2)c(C(=O)[O-])c1; InChIKey XVOKUMIPKHGGTN-UHFFFAOYSA-M; KEGG C18865
Iprovalicarb (cpd20127): formula C18H28N2O3, charge 0, mass 320.0; SMILES Cc1ccc(C(C)NC(=O)[C@@H](NC(=O)OC(C)C)C(C)C)cc1; InChIKey NWUWYYSKZYIQAE-WMCAAGNKSA-N; KEGG C18866
Metosulam (cpd20128): formula C14H13Cl2N5O4S, charge 0, mass 417.0; SMILES COc1cc(OC)n2nc(S(=O)(=O)Nc3c(Cl)ccc(C)c3Cl)nc2n1; InChIKey VGHPMIFEKOFHHQ-UHFFFAOYSA-N; KEGG C18867; MetaCyc CPD-24397
Napropamide (cpd20129): formula C17H21NO2, charge 0, mass 271.0; SMILES CCN(CC)C(=O)C(C)Oc1cccc2ccccc12; InChIKey WXZVAROIGSFCFJ-UHFFFAOYSA-N; KEGG C18868
Naptalam (cpd20130): formula C18H12NO3, charge -1, mass 291.0; SMILES O=C([O-])c1ccccc1C(=O)Nc1cccc2ccccc12; InChIKey JXTHEWSKYLZVJC-UHFFFAOYSA-M; synonyms N-1-Naphthylphthalamic acid; KEGG C18869
Trimethylselenonium (cpd20133): formula C3H9Se, charge 1, mass 124.0; SMILES C[Se+](C)C; InChIKey BWJVPBNHAHLFAZ-UHFFFAOYSA-N; KEGG C18872; reaction: S-Adenosyl-L-methionine + Dimethyl selenide <=> S-Adenosyl-homocysteine + Trimethylselenonium (rxn16211)
Nitrothal-isopropyl (cpd20134): formula C14H17NO6, charge 0, mass 295.0; SMILES CC(C)OC(=O)c1cc(C(=O)OC(C)C)cc([N+](=O)[O-])c1; InChIKey VJAWBEFMCIINFU-UHFFFAOYSA-N; KEGG C18873
Norflurazon (cpd20135): formula C12H9ClF3N3O, charge 0, mass 303.0; SMILES CNc1cnn(-c2cccc(C(F)(F)F)c2)c(=O)c1Cl; InChIKey NVGOPFQZYCNLDU-UHFFFAOYSA-N; KEGG C18874; MetaCyc CPD-23304
Novaluron (cpd20136): formula C17H9ClF8N2O4, charge 0, mass 492.0; SMILES O=C(NC(=O)c1c(F)cccc1F)Nc1ccc(OC(F)(F)C(F)OC(F)(F)F)c(Cl)c1; InChIKey NJPPVKZQTLUDBO-UHFFFAOYSA-N; KEGG C18875
Noviflumuron (cpd20137): formula C17H7Cl2F9N2O3, charge 0, mass 528.0; SMILES O=C(NC(=O)c1c(F)cccc1F)Nc1cc(Cl)c(OC(F)(F)C(F)C(F)(F)F)c(Cl)c1F; InChIKey YTYGAJLZOJPJGH-UHFFFAOYSA-N; KEGG C18876
Oryzalin (cpd20138): formula C12H18N4O6S, charge 0, mass 346.0; SMILES CCCN(CCC)c1c([N+](=O)[O-])cc(S(N)(=O)=O)cc1[N+](=O)[O-]; InChIKey UNAHYJYOSSSJHH-UHFFFAOYSA-N; KEGG C18877
Oxabetrinil (cpd20139): formula C12H12N2O3, charge 0, mass 232.0; SMILES N#C/C(=N/OCC1OCCO1)c1ccccc1; InChIKey WFVUIONFJOAYPK-KAMYIIQDSA-N; KEGG C18878
Oxine-copper (cpd20140): formula C18H14CuN2O2, charge 2; SMILES Oc1cccc2cccnc12.Oc1cccc2cccnc12.[Cu+2]; InChIKey YXLXNENXOJSQEI-UHFFFAOYSA-N; synonyms Copper 8-hydroxyquinoline; KEGG C18879
Piperonyl butoxide (cpd20141): formula C19H30O5, charge 0, mass 338.0; SMILES CCCCOCCOCCOCc1cc2c(cc1CCC)OCO2; InChIKey FIPWRIJSWJWJAI-UHFFFAOYSA-N; KEGG C18880
Oxyfluorfen (cpd20142): formula C15H11ClF3NO4, charge 0, mass 361.0; SMILES CCOc1cc(Oc2ccc(C(F)(F)F)cc2Cl)ccc1[N+](=O)[O-]; InChIKey OQMBBFQZGJFLBU-UHFFFAOYSA-N; KEGG C18881
Pentanochlor (cpd20143): formula C13H18ClNO, charge 0, mass 239.0; SMILES CCCC(C)C(=O)Nc1ccc(C)c(Cl)c1; InChIKey WGVWLKXZBUVUAM-UHFFFAOYSA-N; KEGG C18882
Primisulfuron (cpd20144): formula C14H8F4N4O7S, charge -2, mass 454.0; SMILES O=C([N-]S(=O)(=O)c1ccccc1C(=O)[O-])Nc1nc(OC(F)F)cc(OC(F)F)n1; InChIKey ALYWHHKITFQRQR-UHFFFAOYSA-L; KEGG C18883
Prodiamine (cpd20145): formula C13H17F3N4O4, charge 0, mass 350.0; SMILES CCCN(CCC)c1c([N+](=O)[O-])cc(C(F)(F)F)c(N)c1[N+](=O)[O-]; InChIKey RSVPPPHXAASNOL-UHFFFAOYSA-N; KEGG C18884
Propamocarb (cpd20146): formula C9H21N2O2, charge 1, mass 188.0; SMILES CCCOC(=O)NCCC[NH+](C)C; InChIKey WZZLDXDUQPOXNW-UHFFFAOYSA-O; KEGG C18885
Propaquizafop (cpd20147): formula C22H22ClN3O5, charge 0, mass 443.0; SMILES CC(C)=NOCCOC(=O)[C@@H](C)Oc1ccc(Oc2cnc3cc(Cl)ccc3n2)cc1; InChIKey FROBCXTULYFHEJ-OAHLLOKOSA-N; KEGG C18886
Propham (cpd20148): formula C10H13NO2, charge 0, mass 179.0; SMILES CC(C)OC(=O)Nc1ccccc1; InChIKey VXPLXMJHHKHSOA-UHFFFAOYSA-N; KEGG C18887
Prothioconazole (cpd20149): formula C14H15Cl2N3OS, charge 0, mass 343.0; SMILES OC(Cc1ccccc1Cl)(Cn1[nH]cnc1=S)C1(Cl)CC1; InChIKey MNHVNIJQQRJYDH-UHFFFAOYSA-N; KEGG C18888
Pyrazosulfuron (cpd20150): formula C12H12N6O7S, charge -2, mass 386.0; SMILES COc1cc(OC)nc(NC(=O)[N-]S(=O)(=O)c2c(C(=O)[O-])cnn2C)n1; InChIKey FWKVSQJWVOFJQC-UHFFFAOYSA-L; KEGG C18889
Pyriminobac (cpd20151): formula C16H16N3O6, charge -1, mass 347.0; SMILES CO/N=C(\C)c1cccc(Oc2nc(OC)cc(OC)n2)c1C(=O)[O-]; InChIKey DEIKMOQTJBGGAX-DJKKODMXSA-M; KEGG C18890
Quinmerac (cpd20152): formula C11H7ClNO2, charge -1, mass 221.0; SMILES Cc1cnc2c(C(=O)[O-])c(Cl)ccc2c1; InChIKey ALZOLUNSQWINIR-UHFFFAOYSA-M; KEGG C18891
Quinoxyfen (cpd20153): formula C15H8Cl2FNO, charge 0, mass 307.0; SMILES Fc1ccc(Oc2ccnc3cc(Cl)cc(Cl)c23)cc1; InChIKey WRPIRSINYZBGPK-UHFFFAOYSA-N; KEGG C18892
1-Methylseleno-N-acetyl-D-galactosamine (cpd20154): formula C9H17NO5Se, charge 0, mass 298.0; SMILES C[Se][C@@H]1O[C@H](CO)[C@H](O)[C@H](O)[C@H]1NC(C)=O; InChIKey AZZZNYGPGINRNT-ZEBDFXRSSA-N; KEGG C18893